Human ultrarare genetic disorders of sulfur metabolism demonstrate redundancies in H2S homeostasis
Human ultrarare genetic disorders of sulfur metabolism demonstrate redundancies in H2S homeostasis. Viktor Kožich, et al. Redox Biol. 2022 Dec;58:102517. PMC9615310, F1

Biogenesis and catabolism of H2S and cysteine. The upper part shows the methylation and remethylation cycle of methionine. Transsulfuration of homocysteine to cysteine involves two enzymes, that serve additional functions in H2S biogenesis. Cysteine catabolism is divided into the oxidative branch leading to taurine and sulfate as well as the H2S-dependent pathway leading to the formation of thiosulfate and sulfate. Both branches of cysteine catabolism produce sulfite as an intermediate, which – similar to H2S – is oxidized within mitochondria. H2S synthesis and catabolism is tightly associated with persulfidated species such as glutathione- or cysteine-persulfides, that are again formed by different pathways. Deficiencies of enzymes highlighted in green are targeted in this study. SAM, S-adenosylmethionine; SAH, S-adenosylhomocysteine; MATI/III, methionine adenosyltransferase I/III; MATII, methionine adenosyltransferase II; MTR, methionine synthase; BHMT, betaine:homocysteine methyltransferase; MTO, methanethiol oxidase; SAHH, S-adenosylhomocysteine hydrolase; CBS, cystathionine β-synthase; CSE, cystathionine γ-lyase; AST, aspartate aminotransferase; GGS, γ-glutamylcysteine synthase; GGC, γ-glutamylcysteine; GS, glutathione synthase; CARS2, cysteinyl tRNA synthase 2; CSAD, cysteinesulfinate decarboxylase; CDO, cysteine dioxygenase; TRX, thioredoxine; FMO1, flavin containing dimethylaniline monoxygenase 1; MPST, mercaptopyruvate sulfurtransferase; SQOR, sulfide:quinone oxidoreductase; SOX, sulfite oxidase; PDO, persulfide dioxygenase; TST, thiosulfate transferase; TSTD1, thiosulfate:glutathione sulfurtransferase. (For interpretation of the references to color in this figure legend, the reader is referred to the Web version of this article.)

Candidate Homo sapiens genes, from OCR of the figure and alias matching: CSAD, CBS, BHMT, MTR, CARS2, MPST, SHH, SQOR, TST
Candidate Mus musculus genes, from OCR of the figure and alias matching: hs, Csad, gs, Gs, Cbs, Bhmt, Mtr, Cars2, Mpst, Shh, Sqor, Tst, Tstd1, H2-S
